EC 3.2.1.143: poly(ADP-ribose) glycohydrolase (BRENDA) (part 1 of 6)
Reaction: (ADP-ribose)n + H2O = (ADP-ribose)n-1 + ADP-ribose
Class: Hydrolases > Glycosylases > Glycosidases, i.e. enzymes that hydrolyse O- and S-glycosyl compounds
Synonyms: PARG, glycohydrolase, poly(adenosine diphosphoribose), glycohydrolase, poly(adenosine diphosphoribose) (Rattus norvegicus strain BUF gene Parg), glycohydrolase, poly(adenosine diphosphoribose) (cattle clone 4/5), ADP-ribose glycohydrolase, poly(adenosine diphosphoribose) glycohydrolase, poly(adenosine diphosphoribose) glycosidase, poly(ADP-ribosyl) glycohydrolase, poly(ADP-ribose) glycohydrolase (Arabidopsis thaliana gene At2g31860), poly(ADP-ribose) glycohydrolase (Arabidopsis thaliana gene At2g31870), Genbank U78975-derived protein GI 2062407, Genbank AB019366-derived protein GI 6518480, poly(ADP-ribose) glycohydrolase (cattly clone 4/5), ARH3, PARG110, poly(ADP-ribose) glycohydrolase, PARG59, PARG111, PAR glycohydrolase, PARG1, poly(ADP-ribose) glycohydrolase 1, PAR glycohydrolase, poly-ADP-glycohydrolase, poly (ADP-ribose) glycohydrolase, FOXG_05947, ADP-ribosyl-acceptor hydrolase 3, ADPRHL2, poly(ADP-ribose)glycohydrolase, DrPARG

Protein in Homo sapiens: studied in [Tanuma 1989, Tanuma 1990, Fisher 2007, Erdelyi 2009, Frizzell 2009, Botta 2010, Steffen 2011, Slade 2011, Finch 2012, Huang 2014, Feng 2013, Dahl 2014]; recombinant protein with GFP- or Myc-tag, subcellular distribution of enzmye changes dramatically during cell cycle [Ohashi 2003]; identification of enzyme-interacting proteins by mass spectometric analysis of enzyme pulled down proteins [Gagne 2005]; PARG (Q86W56) [Uchiumi 2004, Okita 2011, Huang 2012, Tucker 2012, James 2016, Stowell 2016, Gravells 2017, Lambrecht 2015, Waszkowycz 2018, Barkauskaite 2015, Chaudhuri 2015, Rotin 2016, Li 2016]; GFP fusion protein [Haince 2006]; PARG (Q86W56) (two splice variants of enzyme mRNA leading to isoforms of 102 kDa, hPARG102, and of 99 kDA, hPARG99, in addition to full-length protein hPARG111) [Meyer-Ficca 2004]; ADPRS (Q9NX46) [Oka 2006, Pourfarjam 2018, Wang 2018]; splicing variants hPARG60 and hPARG55. HPARG55 is expressed through alternative translation initiation from hPARG60 transcripts [Meyer 2007]; PARG (Q0MQR4) [Keil 2006]; isoform ARH3 [Ono 2006]; human cervical carcinoma cells HeLa-S3 [Cohausz 2008]; isoform PARG59 [Whatcott 2009]
Reaction and mechanism in Homo sapiens: (ADP-ribose)n + H2O = (ADP-ribose)n-1 + ADP-ribose (enzyme catalytic mechanism, overview) [Tucker 2012]; (ADP-ribose)n + H2O = (ADP-ribose)n-1 + ADP-ribose (Asp314 is located proximal to the 1''-O-linkage in substrates. Asp314 might protonate the leaving group (general acid), forming an oxocarbenium ion intermediate, and then activate the water (general base) for back-side attack. The W1 ligand of MgB can serve as the nucleophile attacking the anomeric C1'' of the ribose'') [Pourfarjam 2018]; (ADP-ribose)n + H2O = (ADP-ribose)n-1 + ADP-ribose (reaction mechanism and structure, overview) [Wang 2018]
Natural substrates and products in Homo sapiens: poly(ADP-ribose)n + H2O -> ? (poly(ADP-ribose) glycohydrolase II may be involved in extranuclear de(ADP-ribosyl)n-ation, but not in membrane de-mono(ADP-ribosyl)ation) [Tanuma 1990]; shuttling of enzyme between nucleus and cytoplasm and proper control of poly(ADP-ribose) metabolism throughout cell cycle may be an important role in regulating cell cycle progression and centrosome duplication [Ohashi 2003]; transient decrease in nuclear enzyme activity is important for the onset of differentiation of HL-60 cells to macrophage-like cells [Uchiumi 2004]; poly(ADP-ribose) glycohydrolase is a critical component of single-strand break repair and accelerates this process in concert with poly(ADP-ribose) polymerase [Fisher 2007]; poly(ADP-D-ribose)n + H2O -> poly(ADP-D-ribose)n-1 + ADP-ribose [Huang 2014]; poly(ADP-ribose) glycohydrolase is the only enzyme known to catalyse hydrolysis of the O-glycosidic linkages of ADP-ribose polymers [Tucker 2012]; poly(ADP-ribose) + H2O -> ? [James 2016, Stowell 2016, Lambrecht 2015, Wang 2018, Waszkowycz 2018, Barkauskaite 2015, Chaudhuri 2015]
Substrates and products in Homo sapiens: poly(ADP-ribose)n + H2O -> ADP-ribose [Tanuma 1989, Tanuma 1990]; (ADP-D-ribose)15 + H2O -> (ADP-ribose)14 + ADP-D-ribose [Tanuma 1990]; poly(ADP-ribose)n + H2O -> ADP-ribose (product: and lower molecular weight poly(ADP-ribose)n fragment products, no product: phosphoribosyl-AMP) [Oka 2006]; poly(ADP-ribose)n-poly(ADP-ribose) polymerase + H2O -> ADP-ribose + poly(ADP-ribose) polymerase [Oka 2006]; 2'-O-acetyl-ADP-ribose + H2O -> ADP-ribose + acetate (rate of hydrolysis by isoform ARH3 is 250fold that observed with isoform ARH1, isoform ARH2 is inactive with this substrate) [Ono 2006]; poly(ADP-ribose) + H2O -> ADP-ribose + ADP-ribose oligomer (P32-labelled poly(ADP-ribose) produced by PARP-1 (poly(ADP-ribose) polymerase) of labelled NAD+) [Cohausz 2008]; poly(ADP-ribose) + H2O -> ADP-ribose oligomer + ADP-ribose [Botta 2010, Steffen 2011, Slade 2011, Okita 2011]; the enzyme can effectively process the added poly-/oligo(ADP-ribose) units from both GST-Smad3 and PARP-1, but fails to act as a mono(ADP-ribose) hydrolase, inability of the enzme to cleave the last ADP-ribose unit, which is coupled to the protein substrate [Dahl 2014]; poly(ADP-ribose) + H2O -> ? (a commercial Bt-NAD ribosylated PARP1 substrate) [James 2016]; development of a high-throughput homogeneous time-resolved fluorescence (HTRF) assay method, 6His-TEV-PAR(32:1)PARP-1(2-1014) substrate, combinantion with the activity of poly(ADP-ribose) polymerase, PARP. Enzyme PARG binds to PARylated PARP-1 and cleaves off the PAR moiety, which activates PARP-1 preventing the production of a fluorescent signal. Inactive PARP-1 leads to the production of the measurable fluoresecnt signal, mechanism and evaluation, overview [Stowell 2016]; 2'-O-(ADP-ribosyl)-adenosine 5'-phosphate + H2O -> ? [Lambrecht 2015]; ADP-ribose dimer + H2O -> 2 ADP-ribose (the N-1 adenine group interacts with the amide nitrogen of the conserved Leu752 in human PARG, while the beta-phosphate forms H-bonds with the conserved Ala750, enzyme-substrate binding structure, crystal structure analysis, overview) [Lambrecht 2015]; synthesis of derivatives of the ADP-ribose dimer and development of a PAR Binding assay, overview. Propargyl ADP-ribose dimer binds to E756N and E755N mutants of human PARG with KD values of 83 nM and 208 nM, respectively. Fluorescent propargyl ADP-ribose dimer does not bind proteins devoid of PAR binding activity such as bovine serum albumin even at high concentrations of protein. Wild-type PARG is unable to process the truncated substrates 2'-O-alpha-D-ribofuranosyladenosine and 2'-O-(5-O-phosphono-a-D-ribofuranosyl)adenosine 5'-phosphate) [Lambrecht 2015]
Substrates and products in Homo sapiens: propargyl ADP-ribose dimer + H2O -> propargyl ADP-ribose + ADP-ribose [Lambrecht 2015]; assay using the PARylated PARP1 substrates, poly(ADP-ribose)-linked N-terminal DNA-binding domain of PARP1, i.e. PAR polymerase 1, a nicked DNA. Poly(ADP-ribose) binding structures of wild-type and D314A mutant, overview [Pourfarjam 2018]; poly(ADP-ribose) + H2O -> ? (enzyme-substrate binding complex structure analysis, overview) [Wang 2018]; poly(ADP-ribose) + H2O -> ? (commercial Bt-NAD ribosylated PARP1 substrate) [Waszkowycz 2018]; structure of poly(ADP-ribose) glycohydrolase (PARG) in complex with the poly(ADP-ribose) (PAR) substrate reveals that PARG-PAR contacts are provided almost exclusively by the macrodomain. The accessory domain (which is part of the PARG catalytic region) has only limited interaction with PAR, but it structurally supports the PARG catalytic loop and may have an important role in regulation of PARG catalytic activity. The PARG-PAR structure also reveals that PARGs preferably bind PAR at the chain termini and primarily act as exo-glycohydrolases (whereby PARG sequentially degrades terminal ADP-ribose units). While binding along the PAR chain and endo-glycohydrolytic cleavage of PAR is structurally possible, it appears to be less efficient. Due to active site constraints and the conformation of bound PAR, canonical PARGs are unlikely to efficiently bind the aforementioned putative PAR branch sites [Barkauskaite 2015]; poly(ADP-ribose) + H2O -> ? (PAR) [Barkauskaite 2015]
Metals and ions in Homo sapiens: MgCl2 (10 mM, activation) [Oka 2006]; Mg2+ (required for hydrolysis of O-acetyl-ADP-ribose) [Ono 2006]; Mg2+ (required for activity, two MG2+ with catalytic function, mechanism, overview. Asp314 is essential for the formation of the binuclear metal center) [Pourfarjam 2018]; Mg2+ (required for catalysis, binuclear Mg2+ site, structure overview. The distal ribose of poly(ADP-ribose), enabling the hydroxyl groups of the distal ribose to coordinate the two Mg2+ ions. MgA is coordinated with Asp314, Asp316, Thr317, three hydroxyl groups of the distal ribose and water 269. Meanwhile, MgB is coordinated with the 2'-hydroxyl group of the distal ribose, Thr76, Asp77, Asp78, Asp316, and two water molecules (water 269 and water 85). The sequence alignment and structural comparison reveals that the Mg2+ coordinating acidic residues Asp77, Asp78, Asp314, and Asp316 are fully conserved in homologous ARH enzymes. Both Mg2+ ions are involved in the positioning of water 351 in the catalytic center through hydrogen-bonding interaction. the binding pocket of ARH3 is divided into two subunits by the binuclear Mg2+ sites) [Wang 2018]
Activators (+) in Homo sapiens: dithiothreitol (activation) [Oka 2006]
Inhibitors (-) in Homo sapiens: gallic acid (0.1 mg/ml, 9% inhibition) [Tanuma 1989]; galloylgallic acid (0.1 mg/ml, 11% inhibition) [Tanuma 1989]; glucuronic acid (0.1 mg/ml, 14% inhibition) [Tanuma 1989]; tannin (0.01 mg/ml, 89% inhibition, competitive with respect to poly(ADP-ribose)) [Tanuma 1989]; ADP-ribose [Tanuma 1990]; cAMP [Tanuma 1990]; KCl [Tanuma 1990]; 12-O-tetradecanoyl-phorbol-13-acetate (reduction of nuclear enzyme activity to 30-40% of control, cytosolic activity remains unchanged. Reduction is suppressed by protein kinase C inhibitor H7. Enzyme expression is reduced in presence of 12-O-tetradecanoyl-phorbol-13-acetate) [Uchiumi 2004]; Tannic acid (continous decrease in activity of nuclear enzyme activity, reduction in enzyme expression) [Uchiumi 2004]; inhibition of PARG in HeLa cells treated with 50 microM cell death inducing alkylating agent N-methyl-N'-nitro-N'-nitrosoguanidine leads (MNNG) increases poly(ADP-ribose) levels beyond control, untreated and MNNG-treated PARG-silenced cells show a tendency to larger amounts of long (more than 20 ADP-ribose units) polymers, and a slight increase in short and medium long polymers, however PARG-silencing has no effect on cell death, no effect on translocation of apoptosis-inducing factor (AIF) into nucleus [Cohausz 2008]; siRNA (small interfering RNA, down regulation of PARG to 50% 24 h after siRNA transfection, maximum of 84% inhibition after 72 compared to negative control with ineffective scrambled siRNA, siRNA produced in vitro from cDNA with 21-nucleotide sequence target in human coding region of the enzyme) [Cohausz 2008]; 2-(3-chloro-4-(naphthalen-2-yloxy)phenylcarbamoyl)benzoic acid [Steffen 2011]; 3,5-dichloro-2-hydroxy-N-(3-methyl-4-(naphthalen-2-yloxy)phenyl)benzamide [Steffen 2011]; 3,5-dichloro-2-hydroxy-N-(4-(naphthalen-2-yloxy)-3-(trifluoromethyl)phenyl)benzamide [Steffen 2011]; 3,5-dichloro-2-hydroxy-N-(4-(naphthalen-2-yloxy)phenyl)benzamide [Steffen 2011]; 3,5-dichloro-2-hydroxy-N-m-tolylbenzamide (between 10% and 30% inhibition at 0.5 mM) [Steffen 2011]; 3,5-dichloro-2-hydroxy-N-o-tolylbenzamide (between 10% and 30% inhibition at 0.5 mM) [Steffen 2011]; 3,5-dichloro-2-hydroxy-N-p-tolylbenzamide (between 10% and 30% inhibition at 0.5 mM) [Steffen 2011]; 3,5-dichloro-N-(2-chlorophenyl)-2-hydroxybenzamide (between 10% and 30% inhibition at 0.5 mM) [Steffen 2011]; 3,5-dichloro-N-(3-chloro-4-(naphthalen-2-yloxy)phenyl)-2-hydroxy-N-methylbenzamide [Steffen 2011]; 3,5-dichloro-N-(3-chloro-4-(naphthalen-2-yloxy)phenyl)-2-hydroxybenzamide [Steffen 2011]
Inhibitors (-) in Homo sapiens: 3,5-dichloro-N-(3-chloro-4-(p-tolyloxy)phenyl)-2-hydroxybenzamide [Steffen 2011]; 3,5-dichloro-N-(3-chloro-4-phenoxyphenyl)-2-hydroxybenzamide [Steffen 2011]; 3,5-dichloro-N-(3-chlorophenyl)-2-hydroxybenzamide [Steffen 2011]; 3,5-dichloro-N-(3-fluoro-4-(naphthalen-2-yloxy)phenyl)-2-hydroxybenzamide [Steffen 2011]; 3,5-dichloro-N-(4-chlorophenyl)-2-hydroxybenzamide [Steffen 2011]; 3,5-dichloro-N-[3-chloro-4-(naphthalen-2-yloxy)phenyl]-2-hydroxybenzamide [Steffen 2011]; 3-bromo-5-chloro-N-[5-chloro-2-[(1-chloronaphthalen-2-yl)oxy]phenyl]-2-hydroxybenzamide [Steffen 2011]; 3-bromo-N-[2-[2-bromo-6-methyl-3-(propan-2-yl)phenoxy]-5-chlorophenyl]-5-chloro-2-hydroxybenzamide [Steffen 2011]; 3-chloro-N-(3-chloro-4-(naphthalen-2-yloxy)phenyl)-2-hydroxybenzamide [Steffen 2011]; 5-chloro-N-(3-chloro-4-(naphthalen-2-yloxy)phenyl)-2-hydroxybenzamide [Steffen 2011]; ADP-(hydroxymethyl)pyrrolidinediol [Steffen 2011]; ethacridine [Steffen 2011]; not inhibited by benzamide, 3,5-dichloro-N-(3-chloro-4-(naphthalen-2-yloxy)phenyl)benzamide, 3,5-dichloro-N-(3-chloro-4-(naphthalen-2-yloxy)phenyl)-2-methoxybenzamide, 2,4-dichloro-6-((3-chloro-4-(naphthalen-2-yloxy)phenylimino)methyl)phenol, 2,4-dichloro-6-((3-chloro-4-(naphthalen-2-yloxy)phenylamino)methyl)phenol, 3,5-dichloro-2-hydroxybenzamide, 3,5-dichloro-N-(3-chloro-4-hydroxyphenyl)-2-hydroxybenzamide, and 3,5-dichloro-2-hydroxy-N-benzamide [Steffen 2011]; N-(3-chloro-4-(naphthalen-2-yloxy)phenyl)-2-hydroxybenzamide [Steffen 2011]; N-bis-(3-phenylpropyl)-9-oxofluorene-2,7-diamide (GPI 16552) [Steffen 2011]; N-[4-[(3-bromonaphthalen-2-yl)oxy]-3-chlorophenyl]-3,5-dichloro-2-hydroxybenzamide [Steffen 2011]; adenosine diphosphate (hydroxymethyl) pyrrolidinediol [Okita 2011]; eosin Y [Okita 2011]; phloxine B [Okita 2011]; (3Z)-5-bromo-1-(2,6-dichlorobenzyl)-3-[4-oxo-3-[2-(1H-tetrazol-5-yl)ethyl]-2-thioxo-1,3-thiazolidin-5-ylidene]-1,3-dihydro-2H-indol-2-one (specific detergent-insensitive inhibition) [Finch 2012]; (3Z)-5-chloro-1-(2,6-dichlorobenzyl)-3-[4-oxo-3-[2-(1H-tetrazol-5-yl)ethyl]-2-thioxo-1,3-thiazolidin-5-ylidene]-1,3-dihydro-2H-indol-2-one (specific detergent-insensitive inhibition) [Finch 2012]; 3-[(5Z)-5-[1-(2-chlorobenzyl)-2-oxo-1,2-dihydro-3H-indol-3-ylidene]-4-oxo-2-thioxo-1,3-thiazolidin-3-yl]propanoic acid (specific detergent-insensitive inhibition) [Finch 2012]; 3-[(5Z)-5-[5-bromo-1-(2,6-dichlorobenzyl)-2-oxo-1,2-dihydro-3H-indol-3-ylidene]-4-oxo-2-thioxo-1,3-thiazolidin-3-yl]propanoic acid (specific detergent-insensitive inhibition) [Finch 2012]
Inhibitors (-) in Homo sapiens: 3-[(5Z)-5-[5-bromo-1-(2-chloro-6-fluorobenzyl)-2-oxo-1,2-dihydro-3H-indol-3-ylidene]-4-oxo-2-thioxo-1,3-thiazolidin-3-yl]propanoic acid (specific detergent-insensitive inhibition) [Finch 2012]; 3-[(5Z)-5-[5-chloro-1-(2,6-dichlorobenzyl)-2-oxo-1,2-dihydro-3H-indol-3-ylidene]-4-oxo-2-thioxo-1,3-thiazolidin-3-yl]propanoic acid (specific detergent-insensitive inhibition) [Finch 2012]; adenosine diphosphate (hydroxymethyl) pyrrolidinediol (39% inhibition at 0.025 mM) [Finch 2012]; Congo red (detergent-sensitive inhibition with complete loss of inhibition in the presence of detergent) [Finch 2012]; small molecule inhibitor screening, detection of rhodamine-based enzyme inhibitors (RBPIs), 3-[(5Z)-5-[1-(2-fluorobenzyl)-2-oxo-1,2-dihydro-3H-indol-3-ylidene]-4-oxo-2-thioxo-1,3-thiazolidin-3-yl]propanoic acid and (3Z)-1-(2-fluorobenzyl)-3-[4-oxo-3-[2-(1H-tetrazol-5-yl)ethyl]-2-thioxo-1,3-thiazolidin-5-ylidene]-1,3-dihydro-2H-indol-2-one are inactive, RBPIs do not inhibit beta-lactamase, ADP-ribosylhydrolase 3, or poly(ADP-ribose) polymerase 1. No inhibiiton by DMO [Finch 2012]; salicylanilides [Finch 2012]; 8-n-octyl-amino-adenosine 5'-diphosphate (hydroxymethyl)pyrrolidinediol (binding structure with mutant enzyme K616A/Q617A/K618A/E688A/K689A/K690A) [Tucker 2012]; adenosine 5'-diphosphate (hydroxymethyl)pyrrolidinediol (ADP-HPD, binding structure with mutant enzyme K616A/Q617A/K618A/E688A/K689A/K690A) [Tucker 2012]; ADP-ribose (binding structure with mutant enzyme K616A/Q617A/K618A/E688A/K689A/K690A) [Tucker 2012]; structure-activity relationship analysis of the enzyme inhibitors by isothermal titration calorimetry and surface plasmon resonance, molecular modelling, overview [Tucker 2012]; 1-[(1,3-dimethyl-1H-pyrazol-5-yl)methyl]-N-(1-methylcyclopropyl)-3-[(2-methyl-1,3-thiazol-5-yl)methyl]-2,4-dioxo-1,2,3,4-tetrahydroquinazoline-6-sulfonamide [James 2016]; 1-[(2,4-dimethyl-1,3-thiazol-5-yl)methyl]-N-(1-methylcyclopropyl)-2-oxo-3-(1,2,4-thiadiazol-5-yl)-2,3-dihydro-1H-benzimidazole-5-sulfonamide [James 2016]; first-in-class chemical probes against poly(ADP-ribose) glycohydrolase (PARG) inhibit DNA repair with differential pharmacology to poly(ADP-ribose) polymerase (PARP) inhibitor olaparib. No inhibition of PARG by 1-[(1,3-dimethyl-1H-pyrazol-5-yl)methyl]-N-methyl-N-(1-methylcyclopropyl)-3-[(2-methyl-1,3-thiazol-5-yl)methyl]-2,4-dioxo-1,2,3,4-tetrahydroquinazoline-6-sulfonamide and 1-[(2,4-dimethyl-1,3-thiazol-5-yl)methyl]-N-methyl-N-(1-methylcyclopropyl)-2-oxo-3-(1,2,4-thiadiazol-5-yl)-2,3-dihydro-1H-benzimidazole-5-sulfonamide. Cytotoxicity measurements of inhibitors with different cell lines [James 2016]
Inhibitors (-) in Homo sapiens: N-tert-butyl-9,10-dioxo-9,10-dihydroanthracene-2-sulfonamide (PDD00013907, inhibition of enzyme PARG with the small molecule leads to poly(ADP-ribose) (PAR) chain persistence in intact cells, overview. It shows cellular activity and cytotoxicity in HeLa cells) [James 2016]; development of a high-throughput homogeneous time-resolved fluorescence (HTRF) assay method allows high-throughput screening for the identification and advancement of multiple validated series of tool compounds for PARG inhibition [Stowell 2016]; specific killing of DNA damage-response deficient cells with inhibitors of poly(ADP-ribose) glycohydrolase. Single treatment therapy with PARG inhibitors can be used for treatment of certain homologous recombination-deficient tumours and provide insight into the relationship between poly(ADP-ribose) polymerase (PARP), PARG and the processes of DNA repair [Gravells 2017]; PDD00017273 [Gravells 2017]; ADP-HPD [Lambrecht 2015]; 1,3-diethyl-N-(1-methylcyclopropyl)-2,4-dioxo-quinazoline-6-sulfonamide [Waszkowycz 2018]; 1,3-dimethyl-N-(1-methylcyclopropyl)-2,4-dioxo-quinazoline-6-sulfonamide [Waszkowycz 2018]; 1-(cyclopropylmethyl)-N-(1-methylcyclopropyl)-3-[(1-methylpyrazol-4-yl)methyl]-2,4-dioxo-quinazoline-6-sulfonamide [Waszkowycz 2018]; 1-(cyclopropylmethyl)-N-(1-methylcyclopropyl)-3-[(2-methylthiazol-5-yl)methyl]-2,4-dioxo-quinazoline-6-sulfonamide [Waszkowycz 2018]; 1-(cyclopropylmethyl)-N-(1-methylcyclopropyl)-3-[(3-methylisoxazol-5-yl)methyl]-2,4-dioxo-quinazoline-6-sulfonamide [Waszkowycz 2018]; 1-ethyl-N-(1-methylcyclopropyl)-3-[(1-methylpyrazol-4-yl)-methyl]-2,4-dioxo-quinazoline-6-sulfonamide [Waszkowycz 2018]; 1-ethyl-N-(1-methylcyclopropyl)-3-[(3-methylisoxazol-5-yl)-methyl]-2,4-dioxo-quinazoline-6-sulfonamide [Waszkowycz 2018]; 1-ethyl-N-(1-methylcyclopropyl)-3-[(5-methyl-1,3,4-thiadiazol-2-yl)methyl]-2,4-dioxo-quinazoline-6-sulfonamide [Waszkowycz 2018]; 1-methyl-N-(1-methylcyc lopropyl)-2,4-dioxo-3-(3-thienylmethyl)quinazoline-6-sulfonamide [Waszkowycz 2018]; 1-methyl-N-(1-methylcyclopropyl)-2,4-dioxo-1,2,3,4-tetrahydroquinazoline-6-sulfonamide [Waszkowycz 2018]; 1-methyl-N-(1-methylcyclopropyl)-2,4-dioxo-3-(1H-pyrazol-4-ylmethyl)quinazoline-6-sulfonamide [Waszkowycz 2018]; 1-methyl-N-(1-methylcyclopropyl)-2,4-dioxo-3-(2-pyridylmethyl)quinazoline-6-sulfonamide [Waszkowycz 2018]; 1-methyl-N-(1-methylcyclopropyl)-2,4-dioxo-3-(3-pyridylmethyl)quinazoline-6-sulfonamide [Waszkowycz 2018]; 1-methyl-N-(1-methylcyclopropyl)-2,4-dioxo-3-(4-pyridylmethyl)quinazoline-6-sulfonamide [Waszkowycz 2018]
Inhibitors (-) in Homo sapiens: 1-methyl-N-(1-methylcyclopropyl)-2,4-dioxo-3-(thiadiazol-4-ylmethyl)quinazoline-6-sulfonamide [Waszkowycz 2018]; 1-methyl-N-(1-methylcyclopropyl)-2,4-dioxo-3-(thiazol-2-ylmethyl)quinazoline-6-sulfonamide [Waszkowycz 2018]; 1-methyl-N-(1-methylcyclopropyl)-2,4-dioxo-3-(thiazol-5-ylmethyl)quinazoline-6-sulfonamide [Waszkowycz 2018]; 1-methyl-N-(1-methylcyclopropyl)-2,4-dioxo-3-phenacyl-quinazoline-6-sulfonamide [Waszkowycz 2018]; 1-methyl-N-(1-methylcyclopropyl)-2,4-dioxo-3-phenyl-quinazoline-6-sulfonamide [Waszkowycz 2018]; 1-methyl-N-(1-methylcyclopropyl)-2,4-dioxo-3-prop-2-ynyl-quinazoline-6-sulfonamide [Waszkowycz 2018]; 1-methyl-N-(1-methylcyclopropyl)-2,4-dioxo-3-[2-oxo-2-(4-pyridyl)ethyl]quinazoline-6-sulfonamide [Waszkowycz 2018]; 1-methyl-N-(1-methylcyclopropyl)-3-(oxazol-4-ylmethyl)-2,4-dioxo-quinazoline-6-sulfonamide [Waszkowycz 2018]; 1-methyl-N-(1-methylcyclopropyl)-3-(oxetan-3-ylmethyl)-2,4-dioxo-quinazoline-6-sulfonamide [Waszkowycz 2018]; 1-methyl-N-(1-methylcyclopropyl)-3-[(1-methylpyrazol-3-yl)-methyl]-2,4-dioxo-quinazoline-6-sulfonamide [Waszkowycz 2018]; 1-methyl-N-(1-methylcyclopropyl)-3-[(1-methylpyrazol-4-yl)-methyl]-2,4-dioxo-quinazoline-6-sulfonamide [Waszkowycz 2018]; 1-methyl-N-(1-methylcyclopropyl)-3-[(1-methyltetrazol-5-yl)-methyl]-2,4-dioxo-quinazoline-6-sulfonamide [Waszkowycz 2018]; 1-methyl-N-(1-methylcyclopropyl)-3-[(2-methyl-4-phenyl-thiazol-5-yl)methyl]-2,4-dioxo-quinazoline-6-sulfonamide [Waszkowycz 2018]; 1-methyl-N-(1-methylcyclopropyl)-3-[(2-methylpyrazol-3-yl)-methyl]-2,4-dioxo-quinazoline-6-sulfonamide [Waszkowycz 2018]; 1-methyl-N-(1-methylcyclopropyl)-3-[(2-methylthiazol-4-yl)-methyl]-2,4-dioxo-quinazoline-6-sulfonamide [Waszkowycz 2018]; 1-methyl-N-(1-methylcyclopropyl)-3-[(2-methylthiazol-5-yl)-methyl]-2,4-dioxo-quinazoline-6-sulfonamide [Waszkowycz 2018]; 1-methyl-N-(1-methylcyclopropyl)-3-[(3-methyl-1,2,4-oxadiazol-5-yl)methyl]-2,4-dioxo-quinazoline-6-sulfonamide [Waszkowycz 2018]; 1-methyl-N-(1-methylcyclopropyl)-3-[(3-methyl-1H-pyrazol-5-yl)methyl]-2,4-dioxo-quinazoline-6-sulfonamide [Waszkowycz 2018]; 1-methyl-N-(1-methylcyclopropyl)-3-[(3-methylimidazol-4-yl)-methyl]-2,4-dioxo-quinazoline-6-sulfonamide [Waszkowycz 2018]; 1-methyl-N-(1-methylcyclopropyl)-3-[(3-methylisoxazol-5-yl)-methyl]-2,4-dioxo-quinazoline-6-sulfonamide [Waszkowycz 2018]; 1-methyl-N-(1-methylcyclopropyl)-3-[(4-methyl-1,2,4-triazol-3-yl)methyl]-2,4-dioxo-quinazoline-6-sulfonamide [Waszkowycz 2018]; 1-methyl-N-(1-methylcyclopropyl)-3-[(4-methyl-1,2,5-oxadiazol-3-yl)methyl]-2,4-dioxo-quinazoline-6-sulfonamide [Waszkowycz 2018]
Inhibitors (-) in Homo sapiens: 1-methyl-N-(1-methylcyclopropyl)-3-[(4-methylthiadiazol-5-yl)-methyl]-2,4-dioxo-quinazoline-6-sulfonamide [Waszkowycz 2018]; 1-methyl-N-(1-methylcyclopropyl)-3-[(5-methyl-1,3,4-oxadiazol-2-yl)methyl]-2,4-dioxo-quinazoline-6-sulfonamide [Waszkowycz 2018]; 1-methyl-N-(1-methylcyclopropyl)-3-[(5-methyl-1,3,4-thiadiazol-2-yl)methyl]-2,4-dioxo-quinazoline-6-sulfonamide [Waszkowycz 2018]; 1-methyl-N-(1-methylcyclopropyl)-3-[(5-methylisoxazol-3-yl)-methyl]-2,4-dioxo-quinazoline-6-sulfonamide [Waszkowycz 2018]; 1-methyl-N-(1-methylcyclopropyl)-3-[(5-methylisoxazol-4-yl)-methyl]-2,4-dioxo-quinazoline-6-sulfonamide [Waszkowycz 2018]; 1-[(2,4-dimethylthiazol-5-yl)methyl]-3-methyl-N-(1-methylcyclopropyl)-2,4-dioxo-quinazoline-6-sulfonamide [Waszkowycz 2018]; 1-[(2,4-dimethylthiazol-5-yl)methyl]-N-(1-methylcyclopropyl)-3-[(1-methylpyrazol-4-yl)methyl]-2,4-dioxo-quinazoline-6-sulfonamide [Waszkowycz 2018]; 1-[(2,4-dimethylthiazol-5-yl)methyl]-N-(1-methylcyclopropyl)-3-[(2-methylthiazol-5-yl)methyl]-2,4-dioxo-quinazoline-6-sulfonamide [Waszkowycz 2018]; 1-[(2,5-dimethylpyrazol-3-yl)methyl]-3-methyl-N-(1-methylcyclopropyl)-2,4-dioxo-quinazoline-6-sulfonamide [Waszkowycz 2018]; 1-[(2,5-dimethylpyrazol-3-yl)methyl]-N-(1-methylcyclopropyl)-3-[(1-methylpyrazol-4-yl)methyl]-2,4-dioxo-quinazoline-6-sulfonamide [Waszkowycz 2018]; 1-[(2,5-dimethylpyrazol-3-yl)methyl]-N-(1-methylcyclopropyl)-3-[(2-methylthiazol-5-yl)methyl]-2,4-dioxo-quinazoline-6-sulfonamide [Waszkowycz 2018]; 1-[(2,5-dimethylpyrazol-3-yl)methyl]-N-(1-methylcyclopropyl)-3-[(3-methylisoxazol-5-yl)methyl]-2,4-dioxo-quinazoline-6-sulfonamide [Waszkowycz 2018]; 1-[(2,5-dimethylpyrazol-3-yl)methyl]-N-(1-methylcyclopropyl)-3-[(5-methyl-1,3,4-thiadiazol-2-yl)methyl]-2,4-dioxo-quinazoline-6-sulfonamide [Waszkowycz 2018]; 1-[(2-fluorophenyl)methyl]-3-methyl-N-(1-methylcyclopropyl)-2,4-dioxo-quinazoline-6-sulfonamide [Waszkowycz 2018]; 1-[(2-methoxyphenyl)methyl]-3-methyl-N-(1-methylcyclopropyl)-2,4-dioxo-quinazoline-6-sulfonamide [Waszkowycz 2018]; 1-[(3-fluorophenyl)methyl]-3-methyl-N-(1-methylcyclopropyl)-2,4-dioxo-quinazoline-6-sulfonamide [Waszkowycz 2018]; 1-[(3-methoxyphenyl)methyl]-3-methyl-N-(1-methylcyclopropyl)-2,4-dioxo-quinazoline-6-sulfonamide [Waszkowycz 2018]; 1-[(4-fluorophenyl)methyl]-3-methyl-N-(1-methylcyclopropyl)-2,4-dioxo-quinazoline-6-sulfonamide [Waszkowycz 2018]; 1-[(4-methoxyphenyl)methyl]-3-methyl-N-(1-methylcyclopropyl)-2,4-dioxo-quinazoline-6-sulfonamide [Waszkowycz 2018]
Inhibitors (-) in Homo sapiens: 2-[(9,10-dioxo-2-anthryl)sulfonylamino]acetamide [Waszkowycz 2018]; 3,5-dichloro-N-[3-chloro-4-(naphthalen-2-yloxy)cyclohexa-1,5-dien-1-yl]-2-hydroxybenzamide [Waszkowycz 2018]; 3-(1H-imidazol-4-ylmethyl)-1-methyl-N-(1-methylcyclopropyl)-2,4-dioxo-quinazoline-6-sulfonamide [Waszkowycz 2018]; 3-(3-furylmethyl)-1-methyl-N-(1-methylcyclopropyl)-2,4-dioxoquinazoline-6-sulfonamide [Waszkowycz 2018]; 3-(cyanomethyl)-1-(cyclopropylmethyl)-N-(1-methylcyclopropyl)-2,4-dioxo-quinazoline-6-sulfonamide [Waszkowycz 2018]; 3-(cyanomethyl)-1-methyl-N-(1-methylcyclopropyl)-2,4-dioxoquinazoline-6-sulfonamide [Waszkowycz 2018]; 3-(cyanomethyl)-1-[(2,5-dimethylpyrazol-3-yl)methyl]-N-(1-methylcyclopropyl)-2,4-dioxo-quinazoline-6-sulfonamide [Waszkowycz 2018]; 3-(cyanomethyl)-N-(1-methylcyclopropyl)-2,4-dioxo-1-prop-2-ynyl-quinazoline-6-sulfonamide [Waszkowycz 2018]; 3-(cyclohexylmethyl)-1-methyl-N-(1-methylcyclopropyl)-2,4-dioxo-quinazoline-6-sulfonamide [Waszkowycz 2018]; 3-(cyclopropylmethyl)-1-methyl-N-(1-methylcyclopropyl)-2,4-dioxo-quinazoline-6-sulfonamide [Waszkowycz 2018]; 3-(isothiazol-5-ylmethyl)-1-methyl-N-(1-methylcyclopropyl)-2,4-dioxo-quinazoline-6-sulfonamide [Waszkowycz 2018]; 3-(isoxazol-5-ylmethyl)-1-methyl-N-(1-methylcyclopropyl)-2,4-dioxo-quinazoline-6-sulfonamide [Waszkowycz 2018]; 3-benzyl-1-methyl-N-(1-methylcyclopropyl)-2,4-dioxo-quinazoline-6-sulfonamide [Waszkowycz 2018]; 3-ethyl-1-methyl-N-(1-methylcyclopropyl)-2,4-dioxo-quinazoline-6-sulfonamide [Waszkowycz 2018]; 3-methyl-N-(1-methylcyclopropyl)-1-[(2-methylpyrazol-3-yl)-methyl]-2,4-dioxo-quinazoline-6-sulfonamide [Waszkowycz 2018]; 3-methyl-N-(1-methylcyclopropyl)-2,4-dioxo-1-(2-pyridylmethyl)quinazoline-6-sulfonamide [Waszkowycz 2018]; 3-methyl-N-(1-methylcyclopropyl)-2,4-dioxo-1-(3-pyridylmethyl)quinazoline-6-sulfonamide [Waszkowycz 2018]; 3-methyl-N-(1-methylcyclopropyl)-2,4-dioxo-1-(4-pyridylmethyl)quinazoline-6-sulfonamide [Waszkowycz 2018]; 3-O-galloyl-beta-D-glucose [Waszkowycz 2018]; 3-[(1-ethylpyrazol-4-yl)methyl]-1-methyl-N-(1-methylcyclopropyl)-2,4-dioxo-quinazoline-6-sulfonamide [Waszkowycz 2018]; 3-[(2,4-dimethylthiazol-5-yl)methyl]-1-methyl-N-(1-methylcyclopropyl)-2,4-dioxo-quinazoline-6-sulfonamide [Waszkowycz 2018]; 3-[(2-aminothiazol-5-yl)methyl]-1-methyl-N-(1-methylcyclopropyl)-2,4-dioxo-quinazoline-6-sulfonamide [Waszkowycz 2018]; 3-[(3,5-dimethylisoxazol-4-yl)methyl]-1-methyl-N-(1-methylcyclopropyl)-2,4-dioxo-quinazoline-6-sulfonamide [Waszkowycz 2018]

References:
[Tanuma 1989] Tanuma, S.i.; Sakagami, H.; Endo, H. Inhibitory effect of tannin on poly(ADP-rinbose) glycohydrolase (1989), Biochem. Int., 18, 701-708.
[Tanuma 1990] Tanuma, S.i.; Endo, H. Purification and characterization of an (ADP-ribose)n glycohydrolase from human erythrocytes (1990), Eur. J. Biochem., 191, 57-63.
[Ohashi 2003] Ohashi, S.; Kanai, M.; Hanai, S.; Uchiumi, F.; Maruta, H.; Tanuma, S.; Miwa, M. Subcellular localization of poly(ADP-ribose) glycohydrolase in mammalian cells (2003), Biochem. Biophys. Res. Commun., 307, 915-921.
[Gagne 2005] Gagne, J.P.; Bonicalzi, M.E.; Gagne, P.; Ouellet, M.E.; Hendzel, M.J.; Poirier, G.G. Poly(ADP-ribose) glycohydrolase is a component of the FMRP-associated messenger ribonucleoparticles (2005), Biochem. J., 392, 499-509.
[Uchiumi 2004] Uchiumi, F.; Ikeda, D.; Tanuma, S. Changes in the activities and gene expressions of poly(ADP-ribose) glycohydrolases during the differentiation of human promyelocytic leukemia cell line HL-60 (2004), Biochim. Biophys. Acta, 1676, 1-11.
[Haince 2006] Haince, J.F.; Ouellet, M.E.; McDonald, D.; Hendzel, M.J.; Poirier, G.G. Dynamic relocation of poly(ADP-ribose) glycohydrolase isoforms during radiation-induced DNA damage (2006), Biochim. Biophys. Acta, 1763, 226-237.
[Meyer-Ficca 2004] Meyer-Ficca, M.L.; Meyer, R.G.; Coyle, D.L.; Jacobson, E.L.; Jacobson, M.K. Human poly(ADP-ribose) glycohydrolase is expressed in alternative splice variants yielding isoforms that localize to different cell compartments (2004), Exp. Cell Res., 297, 521-532.
[Oka 2006] Oka, S.; Kato, J.; Moss, J. Identification and characterization of a mammalian 39-kDa poly(ADP-ribose) glycohydrolase (2006), J. Biol. Chem., 281, 705-713.
[Meyer 2007] Meyer, R.G.; Meyer-Ficca, M.L.; Whatcott, C.J.; Jacobson, E.L.; Jacobson, M.K. Two small enzyme isoforms mediate mammalian mitochondrial poly(ADP-ribose) glycohydrolase (PARG) activity (2007), Exp. Cell Res., 313, 2920-2936.
[Keil 2006] Keil, C.; Groebe, T.; Oei, S.L. MNNG-induced cell death is controlled by interactions between PARP-1, poly(ADP-ribose) glycohydrolase, and XRCC1 (2006), J. Biol. Chem., 281, 34394-34405.
[Fisher 2007] Fisher, A.E.; Hochegger, H.; Takeda, S.; Caldecott, K.W. Poly(ADP-ribose) polymerase 1 accelerates single-strand break repair in concert with poly(ADP-ribose) glycohydrolase (2007), Mol. Cell. Biol., 27, 5597-5605.
[Ono 2006] Ono, T.; Kasamatsu, A.; Oka, S.; Moss, J. The 39-kDa poly(ADP-ribose) glycohydrolase ARH3 hydrolyzes O-acetyl-ADP-ribose, a product of the Sir2 family of acetyl-histone deacetylases (2006), Proc. Natl. Acad. Sci. USA, 103, 16687-16691.
[Cohausz 2008] Cohausz, O.; Blenn, C.; Malanga, M.; Althaus, F.R. The roles of poly(ADP-ribose)-metabolizing enzymes in alkylation-induced cell death (2008), Cell. Mol. Life Sci., 65, 644-655.
[Whatcott 2009] Whatcott, C.J.; Meyer-Ficca, M.L.; Meyer, R.G.; Jacobson, M.K. A specific isoform of poly(ADP-ribose) glycohydrolase is targeted to the mitochondrial matrix by a N-terminal mitochondrial targeting sequence (2009), Exp. Cell Res., 315, 3477-3485.
[Erdelyi 2009] Erdelyi, K.; Bai, P.; Kovacs, I.; Szabo, E.; Mocsar, G.; Kakuk, A.; Szabo, C.; Gergely, P.; Virag, L. Dual role of poly(ADP-ribose) glycohydrolase in the regulation of cell death in oxidatively stressed A549 cells (2009), FASEB J., 23, 3553-3563.
[Frizzell 2009] Frizzell, K.M.; Gamble, M.J.; Berrocal, J.G.; Zhang, T.; Krishnakumar, R.; Cen, Y.; Sauve, A.A.; Kraus, W.L. Global analysis of transcriptional regulation by poly(ADP-ribose) polymerase-1 and poly(ADP-ribose) glycohydrolase in MCF-7 human breast cancer cells (2009), J. Biol. Chem., 284, 33926-33938.
[Botta 2010] Botta, D.; Jacobson, M.K. Identification of a regulatory segment of poly(ADP-ribose) glycohydrolase (2010), Biochemistry, 49, 7674-7682.
[Steffen 2011] Steffen, J.D.; Coyle, D.L.; Damodaran, K.; Beroza, P.; Jacobson, M.K. Discovery and structure-activity relationships of modified salicylanilides as cell permeable inhibitors of poly(ADP-ribose) glycohydrolase (PARG) (2011), J. Med. Chem., 54, 5403-5413.
[Slade 2011] Slade, D.; Dunstan, M.; Barkauskaite, E.; Weston, R.; Lafite, P.; Dixon, N.; Ahel, M.; Leys, D.; Ahel, I. The structure and catalytic mechanism of a poly(ADP-ribose) glycohydrolase (2011), Nature, 477, 616-622.
[Okita 2011] Okita, N.; Ohta, R.; Ashizawa, D.; Yamada, Y.; Abe, H.; Abe, T.; Tanuma, S. Bacterial production of recombinant human poly(ADP-ribose) glycohydrolase (2011), Protein Expr. Purif., 75, 230-235.
[Finch 2012] Finch, K.E.; Knezevic, C.E.; Nottbohm, A.C.; Partlow, K.C.; Hergenrother, P.J. Selective small molecule inhibition of poly(ADP-ribose) glycohydrolase (PARG) (2012), ACS Chem. Biol., 7, 563-570.
[Huang 2014] Huang, H.; Hu, G.; Cai, J.; Xia, B.; Liu, J.; Li, X.; Gao, W.; Zhang, J.; Liu, Y.; Zhuang, Z. Role of poly(ADP-ribose) glycohydrolase silencing in DNA hypomethylation induced by benzo(a)pyrene (2014), Biochem. Biophys. Res. Commun., 452, 708-714.
[Huang 2012] Huang, H.Y.; Cai, J.F.; Liu, Q.C.; Hu, G.H.; Xia, B.; Mao, J.Y.; Wu, D.S.; Liu, J.J.; Zhuang, Z.X. Role of poly(ADP-ribose) glycohydrolase in the regulation of cell fate in response to benzo(a)pyrene (2012), Exp. Cell Res., 318, 682-690.
[Feng 2013] Feng, X.; Koh, D.W. Inhibition of poly(ADP-ribose) polymerase-1 or poly(ADP-ribose) glycohydrolase individually, but not in combination, leads to improved chemotherapeutic efficacy in HeLa cells (2013), Int. J. Oncol., 42, 749-756.
[Tucker 2012] Tucker, J.A.; Bennett, N.; Brassington, C.; Durant, S.T.; Hassall, G.; Holdgate, G.; McAlister, M.; Nissink, J.W.; Truman, C.; Watson, M. Structures of the human poly (ADP-ribose) glycohydrolase catalytic domain confirm catalytic mechanism and explain inhibition by ADP-HPD derivatives (2012), PLoS ONE, 7, e50889.
[Dahl 2014] Dahl, M.; Maturi, V.; Loenn, P.; Papoutsoglou, P.; Zieba, A.; Vanlandewijck, M.; van der Heide, L.P.; Watanabe, Y.; Soederberg, O.; Hottiger, M.O.; Heldin, C.H.; Moustakas, A. Fine-tuning of Smad protein function by poly(ADP-ribose) polymerases and poly(ADP-ribose) glycohydrolase during transforming growth factor beta signaling (2014), PLoS ONE, 9, e103651.
[James 2016] James, D.I.; Smith, K.M.; Jordan, A.M.; Fairweather, E.E.; Griffiths, L.A.; Hamilton, N.S.; Hitchin, J.R.; Hutton, C.P.; Jones, S.; Kelly, P.; McGonagle, A.E.; Small, H.; Stowell, A.I.; Tucker, J.; Waddell, I.D.; Waszkowycz, B.; Ogilvie, D.J. First-in-class chemical probes against poly(ADP-ribose) glycohydrolase (PARG) inhibit DNA repair with differential pharmacology to Olaparib (2016), ACS Chem. Biol., 11, 3179-3190 .
[Stowell 2016] Stowell, A.I.; James, D.I.; Waddell, I.D.; Bennett, N.; Truman, C.; Hardern, I.M.; Ogilvie, D.J. A high-throughput screening-compatible homogeneous time-resolved fluorescence assay measuring the glycohydrolase activity of human poly(ADP-ribose) glycohydrolase (2016), Anal. Biochem., 503, 58-64 .
[Gravells 2017] Gravells, P.; Grant, E.; Smith, K.M.; James, D.I.; Bryant, H.E. Specific killing of DNA damage-response deficient cells with inhibitors of poly(ADP-ribose) glycohydrolase (2017), DNA Repair, 52, 81-91 .
[Lambrecht 2015] Lambrecht, M.J.; Brichacek, M.; Barkauskaite, E.; Ariza, A.; Ahel, I.; Hergenrother, P.J. Synthesis of dimeric ADP-ribose and its structure with human poly(ADP-ribose) glycohydrolase (2015), J. Am. Chem. Soc., 137, 3558-3564 .
[Pourfarjam 2018] Pourfarjam, Y.; Ventura, J.; Kurinov, I.; Cho, A.; Moss, J.; Kim, I.K. Structure of human ADP-ribosyl-acceptor hydrolase 3 bound to ADP-ribose reveals a conformational switch that enables specific substrate recognition (2018), J. Biol. Chem., 293, 12350-12359 .
[Wang 2018] Wang, M.; Yuan, Z.; Xie, R.; Ma, Y.; Liu, X.; Yu, X. Structure-function analyses reveal the mechanism of the ARH3-dependent hydrolysis of ADP-ribosylation (2018), J. Biol. Chem., 293, 14470-14480 .
[Waszkowycz 2018] Waszkowycz, B.; Smith, K.M.; McGonagle, A.E.; Jordan, A.M.; Acton, B.; Fairweather, E.E.; Griffiths, L.A.; Hamilton, N.M.; Hamilton, N.S.; Hitchin, J.R.; Hutton, C.P.; James, D.I.; Jones, C.D.; Jones, S.; Mould, D.P.; Small, H.F.; Stowell, A.I.J.; Tucker, J.A.; Waddell, I.D.; Ogilvie, D.J. Cell-active small molecule inhibitors of the DNA-damage repair enzyme poly(ADP-ribose) glycohydrolase (PARG) discovery and optimization of orally bioavailable quinazolinedione sulfonamides (2018), J. Med. Chem., 61, 10767-10792 .
[Barkauskaite 2015] Barkauskaite, E.; Jankevicius, G.; Ahel, I. Structures and mechanisms of enzymes employed in the synthesis and degradation of PARP-dependent protein ADP-ribosylation (2015), Mol. Cell, 58, 935-946 .
[Chaudhuri 2015] Chaudhuri, A.; Ahuja, A.; Herrador, R.; Lopes, M. Poly(ADP-ribosyl) glycohydrolase prevents the accumulation of unusual replication structures during unperturbed S phase (2015), Mol. Cell. Biol., 35, 856-865 .
[Rotin 2016] Rotin, L.E.; Gronda, M.; MacLean, N.; Hurren, R.; Wang, X.; Lin, F.H.; Wrana, J.; Datti, A.; Barber, D.L.; Minden, M.D.; Slassi, M.; Schimmer, A.D. Ibrutinib synergizes with poly(ADP-ribose) glycohydrolase inhibitors to induce cell death in AML cells via a BTK-independent mechanism (2016), Oncotarget, 7, 2765-2779 .
[Li 2016] Li, X.; Li, X.; Zhu, Z.; Huang, P.; Zhuang, Z.; Liu, J.; Gao, W.; Liu, Y.; Huang, H. Poly(ADP-Ribose) glycohydrolase (PARG) silencing suppresses benzo(a)pyrene induced cell transformation (2016), PLoS ONE, 11, e0151172 .